SP_GADD34- PPP1CA
GO-CAM causal activity model. Organism: Homo sapiens.

Steps, upstream to downstream:
1. molecular adaptor activity, enabled by PPP1R15A [PMID 26095357]
   input: PPP1CA [PMID 26095357]; EIF2S1 [PMID 26095357]
   occurs in: endoplasmic reticulum [PMID 26742780]
   directly positively regulates (+) step 6 (PPP1CA phosphatase activity) [PMID 26095357]

2. protein kinase activity, enabled by EIF2AK3 [PMID 9819435]
   input: EIF2S1 [PMID 9819435]
   occurs in: endoplasmic reticulum [PMID 9930704]
   part of: response to endoplasmic reticulum stress [PMID 19061639]
   directly negatively regulates (-) step 7 (EIF2S1 cap-dependent translation initiation factor activity)

3. protein kinase activity, enabled by EIF2AK4 [PMID 25329545]
   input: EIF2S1 [PMID 25329545]
   part of: response to amino acid starvation [PMID 25329545]
   directly negatively regulates (-) step 7 (EIF2S1 cap-dependent translation initiation factor activity)

4. protein serine/threonine kinase activity, enabled by EIF2AK2 [PMID 19189853]
   input: EIF2S1 [PMID 19189853]
   directly negatively regulates (-) step 7 (EIF2S1 cap-dependent translation initiation factor activity)

5. molecular adaptor activity, enabled by PPP1R15B [PMID 15705855]
   input: PPP1CA [PMID 15705855]
   directly positively regulates (+) step 6 (PPP1CA phosphatase activity) [PMID 15705855]

6. phosphatase activity, enabled by PPP1CA [PMID 26083323]
   input: EIF2S1 [PMID 26742780]
   occurs in: endoplasmic reticulum [PMID 26742780]
   directly positively regulates (+) step 7 (EIF2S1 cap-dependent translation initiation factor activity)

7. cap-dependent translation initiation factor activity, enabled by EIF2S1 [PMID 16289705]
   occurs in: cytoplasm [GO_REF:0000024]

Gene products: EIF2AK2, EIF2AK3, EIF2AK4, EIF2S1, PPP1CA, PPP1R15A, PPP1R15B